A KEGG ortholog group

Pathways
- Cadherin signaling (map04519)

Diseases
- Deafness, autosomal dominant (H00604)
- Deafness, autosomal recessive (H00605)
- Epidermodysplasia verruciformis (H00842)

Functional classification
- KEGG Orthology (KO) > Brite Hierarchies > Protein families: signaling and cellular processes > Transporters
- KEGG Orthology (KO) > Brite Hierarchies > Protein families: signaling and cellular processes > Cilium and associated proteins
- Transporters > Other transporters > Pores ion channels
- Cilium and associated proteins > Other cilia and associated proteins > Stereociliary proteins

This ortholog is transmembrane channel-like protein.
KEGG ortholog K21988
Symbol: TMC

Genes in model organisms
- Homo sapiens (human): TMC6, TMC1, TMC2, TMC8, TMC4, TMC3, TMC5, TMC7
- Mus musculus (house mouse): Tmc1, Tmc2, Tmc7, Tmc6, Tmc8, Tmc3, Tmc4, Tmc5
- Drosophila melanogaster (fruit fly): Tmc
- Caenorhabditis elegans (nematode): tmc-2, tmc-1
- Rattus norvegicus (rat): Tmc3, Tmc2, Tmc4, Tmc1, Tmc5, Tmc7, Tmc8, Tmc6
- Danio rerio (zebrafish): tmc8, tmc6a, tmc4, tmc3, tmc7, tmc6b, tmc5, tmc1, tmc2b, tmc2a

Cross-references
- GO: 0005245
- TC: 1.A.17.4

References
- Keresztes G et al. TMC and EVER genes belong to a larger novel family, the TMC gene family encoding transmembrane proteins. BMC Genomics 4:24 (2003) doi:10.1186/1471-2164-4-24
